Pathway figure: Schematic signaling pathway mediated by the L-CBM complex in NK cells.Notes: The L-CBM complex acts in the canonical NFKB activation pathway through activating NK cell receptors (NKR) such as Ly49H, Ly49D, NK1.1, NKG2D, FcGRIII, etc
Paper: L-CBM signaling in lymphocyte development and function. Hiromitsu Hara, et al. J Blood Med. 2010;1:93-104. PMC3262331, F3
Text mining of the figure suggests these Homo sapiens genes: MYD88, VAV1, RAC1, BCL10, MALT1

Caption: Schematic signaling pathway mediated by the L-CBM complex in NK cells.Notes: The L-CBM complex acts in the canonical NF-κB activation pathway through activating NK cell receptors (NKR) such as Ly49H, Ly49D, NK1.1, NKG2D, FcγRIII, etc. L-CBM might regulate MAPK activation through activating NKR, although this notion remains controversial. Similar to T cells, PKCθ activity is required for NF-κB activation through activating NKR. IL-18R-MyD88-mediated NF-κB activation does not require L-CBM in NK cells. While the PKCθ-L-CBM signaling is essential to cytokine/chemokine production, it is not necessary for cytotoxicity.
